embelin
Homo sapiens, Comparative Toxicogenomics Database, MeSH C010945

Embelin results in decreased expression of protein:
- BCL2, CCND1, CDK2, CDK6, CXCL8, GLI1, GLI2, KDR, MKI67, MMP2, MMP9, PCNA, PTGS2, SNAI1, SNAI2, VEGFA, ZEB1 (PMID 24694877)

Embelin results in increased expression of protein:
- BAX, CDH1, TNFRSF10A, TNFRSF10B (PMID 24694877)
- BECN1 (PMID 28722333)

Embelin results in increased degradation of protein:
- CASP3, CASP9, SQSTM1, XIAP (PMID 28722333)

Embelin results in increased cleavage of protein:
- CASP3, PARP1 (PMID 24694877)
- DFFA (PMID 28722333)

Embelin results in decreased phosphorylation of protein:
- AKT1 (PMID 24694877)

Interactions in context:
- embelin results in increased cleavage of [ATG12 protein binds to ATG5 protein] (PMID 28722333)
- 3-methyladenine promotes the reaction [embelin results in increased degradation of CASP3 protein] (PMID 28722333)
- 3-methyladenine promotes the reaction [embelin results in increased degradation of CASP9 protein] (PMID 28722333)
- 3-methyladenine promotes the reaction [embelin results in increased cleavage of PARP1 protein] (PMID 28722333)

Effects on cell and tissue processes:
- embelin results in increased activation of cysteine-type endopeptidase activity involved in apoptotic process, in Tongue, Epithelial Cells, Cell Line, Tumor (PMID 28722333)
- embelin results in increased apoptotic chromosome condensation, in Tongue, Epithelial Cells, Cell Line, Tumor (PMID 28722333)
- AKT1 protein inhibits the reaction [embelin results in decreased cell population proliferation], in Pancreas, Cell Line, Tumor (PMID 24694877)
- benzyloxycarbonyl-valyl-alanyl-aspartic acid analog inhibits the reaction [embelin results in decreased cell population proliferation], in Pancreas, Cell Line, Tumor (PMID 24694877)
- embelin results in decreased cell population proliferation, in Pancreas, Cell Line, Tumor (PMID 24694877)
- [embelin results in decreased cell population proliferation] which results in decreased expression of BCL2 protein, in Pancreas, Cell Line, Tumor (PMID 24694877)
- [embelin results in decreased cell population proliferation] which results in decreased expression of CCND1 protein, in Pancreas, Cell Line, Tumor (PMID 24694877)
- [embelin results in decreased cell population proliferation] which results in decreased expression of CDK2 protein, in Pancreas, Cell Line, Tumor (PMID 24694877)
- [embelin results in decreased cell population proliferation] which results in decreased expression of CDK6 protein, in Pancreas, Cell Line, Tumor (PMID 24694877)
- [embelin results in decreased cell population proliferation] which results in decreased expression of CXCL8 protein, in Pancreas, Cell Line, Tumor (PMID 24694877)
- [embelin results in decreased cell population proliferation] which results in decreased expression of GLI1 protein, in Pancreas, Cell Line, Tumor (PMID 24694877)
- [embelin results in decreased cell population proliferation] which results in decreased expression of GLI2 protein, in Pancreas, Cell Line, Tumor (PMID 24694877)
- [embelin results in decreased cell population proliferation] which results in decreased expression of KDR protein, in Pancreas, Cell Line, Tumor (PMID 24694877)
- [embelin results in decreased cell population proliferation] which results in decreased expression of MKI67 protein, in Pancreas, Cell Line, Tumor (PMID 24694877)
- [embelin results in decreased cell population proliferation] which results in decreased expression of MMP2 protein, in Pancreas, Cell Line, Tumor (PMID 24694877)
- [embelin results in decreased cell population proliferation] which results in decreased expression of MMP9 protein, in Pancreas, Cell Line, Tumor (PMID 24694877)
- [embelin results in decreased cell population proliferation] which results in decreased expression of PCNA protein, in Pancreas, Cell Line, Tumor (PMID 24694877)
- [embelin results in decreased cell population proliferation] which results in decreased expression of PTGS2 protein, in Pancreas, Cell Line, Tumor (PMID 24694877)
- [embelin results in decreased cell population proliferation] which results in decreased expression of SNAI1 protein, in Pancreas, Cell Line, Tumor (PMID 24694877)
- [embelin results in decreased cell population proliferation] which results in decreased expression of SNAI2 protein, in Pancreas, Cell Line, Tumor (PMID 24694877)
- [embelin results in decreased cell population proliferation] which results in decreased expression of VEGFA protein, in Pancreas, Cell Line, Tumor (PMID 24694877)
- [embelin results in decreased cell population proliferation] which results in decreased expression of ZEB1 protein, in Pancreas, Cell Line, Tumor (PMID 24694877)
- [embelin results in decreased cell population proliferation] which results in decreased phosphorylation of AKT1 protein, in Pancreas, Cell Line, Tumor (PMID 24694877)
- [embelin results in decreased cell population proliferation] which results in increased cleavage of CASP3 protein, in Pancreas, Cell Line, Tumor (PMID 24694877)
- [embelin results in decreased cell population proliferation] which results in increased cleavage of PARP1 protein, in Pancreas, Cell Line, Tumor (PMID 24694877)
- [embelin results in decreased cell population proliferation] which results in increased expression of BAX protein, in Pancreas, Cell Line, Tumor (PMID 24694877)
- [embelin results in decreased cell population proliferation] which results in increased expression of CDH1 protein, in Pancreas, Cell Line, Tumor (PMID 24694877)
- [embelin results in decreased cell population proliferation] which results in increased expression of TNFRSF10A protein, in Pancreas, Cell Line, Tumor (PMID 24694877)
- [embelin results in decreased cell population proliferation] which results in increased expression of TNFRSF10B protein, in Pancreas, Cell Line, Tumor (PMID 24694877)
- SHH protein inhibits the reaction [embelin results in decreased cell population proliferation], in Pancreas, Cell Line, Tumor (PMID 24694877)
- embelin results in increased nuclear fragmentation involved in apoptotic nuclear change, in Tongue, Epithelial Cells, Cell Line, Tumor (PMID 28722333)
- 3-methyladenine inhibits the reaction [embelin results in increased positive regulation of autophagic cell death], in Tongue, Epithelial Cells, Cell Line, Tumor (PMID 28722333)
- embelin results in increased positive regulation of autophagic cell death, in Tongue, Epithelial Cells, Cell Line, Tumor (PMID 28722333)
- Doxorubicin affects the reaction [embelin results in increased positive regulation of cell death], in Melanocytes, Cell Line, Tumor (PMID 32169436)
- Doxorubicin promotes the reaction [embelin results in increased positive regulation of cell death], in HaCaT Cells (PMID 32169436)
- embelin affects the reaction [Doxorubicin results in increased positive regulation of cell death], in Melanocytes, Cell Line, Tumor (PMID 32169436)
- embelin promotes the reaction [Doxorubicin results in increased positive regulation of cell death], in HaCaT Cells (PMID 32169436)
- embelin results in increased positive regulation of cell death, in Melanocytes, Cell Line, Tumor (PMID 32169436)
- embelin results in increased positive regulation of cell death, in HaCaT Cells (PMID 32169436)
- 3-methyladenine promotes the reaction [embelin results in decreased positive regulation of mitochondrial membrane potential], in Tongue, Epithelial Cells, Cell Line, Tumor (PMID 28722333)
- embelin results in decreased positive regulation of mitochondrial membrane potential, in Tongue, Epithelial Cells, Cell Line, Tumor (PMID 28722333)
- 3-methyladenine inhibits the reaction [embelin results in increased protein lipidation involved in autophagosome assembly], in Tongue, Epithelial Cells, Cell Line, Tumor (PMID 28722333)
- embelin results in increased protein lipidation involved in autophagosome assembly, in Tongue, Epithelial Cells, Cell Line, Tumor (PMID 28722333)
